Organism: Homo sapiens

Regulation collected from pathway and interaction resources:
- CDC42 (Cell division control protein 42 homolog) activates [this gene product] [BioGRID, DIP, HINT, HPRD, IntAct, Lit-BM-17, SIGNOR, SPIKE; PMID 17430976, 24584464, 11130076, 11157984, 11696321, 12504591, 21311754, 31478661, 19171758, 24076653, 20936779, 16713569]
- RAC1 (Ras-related C3 botulinum toxin substrate 1) activates [this gene product] [ACSN, HINT, HPRD, IntAct, KEGG, SIGNOR, SPIKE, Wang; PMID 11152757, 12054568, 12480336, 16212495, 16702231, 9843499, 11130076, 11696321, 17003044, 19171758, 16713569]
- DIAPH1 (Protein diaphanous homolog 1) activates [this gene product] [Cui2007, HPRD, SPIKE, Wang; PMID 10814512, 16713569]
- PRKAA1+PRKAA2+PRKAB1+PRKAB2+PRKAG1+PRKAG2+PRKAG3 complex inhibits [this gene product] [SIGNOR; PMID 19933840, 22137581]
- PRKAA2 (5'-AMP-activated protein kinase catalytic subunit alpha-2) inhibits [this gene product] [HPRD, PhosphoSite, SIGNOR, iPTMnet, phosphoELM; PMID 19933840, 22137581]
- PRKAG2 (5'-AMP-activated protein kinase subunit gamma-2) acts on [this gene product] [SIGNOR; PMID 19933840, 22137581]
- INSR (Insulin receptor) acts on [this gene product] [NetworKIN, SPIKE; PMID 17570479]
- KANK1 (KN motif and ankyrin repeat domain-containing protein 1) inhibits [this gene product] [HPRD, IntAct, SIGNOR; PMID 19171758]
- MARK2 (Serine/threonine-protein kinase MARK2) inhibits [this gene product] [HPRD, PhosphoSite, REACH, SIGNOR, Sparser, iPTMnet, phosphoELM; PMID 21282462]
- Signalling regulators without a cited paper, each activates [this gene product]: DIAPH3 [KEGG, Wang]; RAC2, RAC3 [Wang]
- EGR1 (Early growth response protein 1) regulates transcription of [this gene product] [JASPAR, PAZAR, ReMap, DoRothEA confidence B; PMID 20690147]
- Phosphorylation at Ser366 by PRKAA2 [HPRD, PhosphoSite, SIGNOR, phosphoELM; PMID 19933840, 22137581]; PRKAG2 [SIGNOR; PMID 19933840, 22137581]; PRKAG1 [SIGNOR; PMID 19933840, 22137581]; PRKAG3 [SIGNOR; PMID 19933840, 22137581]; PRKAA1 [SIGNOR; PMID 19933840, 22137581]; PRKAB1 [SIGNOR; PMID 19933840, 22137581]; PRKAB2 [SIGNOR; PMID 19933840, 22137581]; MARK2 [HPRD, PhosphoSite, REACH, SIGNOR, Sparser, phosphoELM; PMID 21282462]
- Binding partners, no direction known: ADGRB1 [HPRD, Lit-BM-17, SPIKE; PMID 10343108, 16713569]; [this gene product] [DIP, HINT, IntAct; PMID 24584464, 11696321, 14752106, 15635447, 24076653, 25416956]; BAIAP2L1 [HINT, HuRI, IntAct; PMID 26496610, 33961781, 35271311]; EGFR [HINT, IntAct, Lit-BM-17; PMID 24658140, 25402006, 31980649, 24189400]; EPS8 [DIP, HINT, HPRD, IntAct, Lit-BM-17, SPIKE; PMID 19564905, 24584464, 15289329, 33961781, 16189514, 24076653, 25416956, 25814554, 26186194, 16713569]; ERG28 [HPRD, SPIKE; PMID 16169070, 16713569]; LIN7A [HPRD, SPIKE; PMID 14596909, 16713569]; LIN7B [HPRD, SPIKE; PMID 14596909, 16713569]; NCKIPSD [HINT, HPRD, IntAct, SPIKE; PMID 19460367, 33961781, 16189514, 16713569]; PBX2 [HPRD, SPIKE; PMID 14667819, 16713569]; SHANK1 [BioGRID, HPRD, LMPID, Lit-BM-17, SPIKE; PMID 15255944, 12504591, 16713569]; SHANK2 [HPRD, SPIKE; PMID 12504591, 16713569]; WASL [HINT, Lit-BM-17; PMID 26496610, 21988832]; YWHAE [HINT, IntAct; PMID 35271311, 36931259]; YWHAG [DOMINO, HINT, HPRD, IntAct, SPIKE; PMID 15324660, 17353931, 33961781, 35271311, 36931259, 17145710]; YWHAZ [HINT, IntAct; PMID 19933840, 33961781, 35271311, 36931259]

Intercellular roles and location: intracellular
SIGNOR pathways: Axon guidance
NetPath pathways: Epidermal growth factor receptor (EGFR)

Target: BAIAP2
Identifier: Q9UQB8
Protein name: BAR/IMD domain-containing adapter protein 2